Pathway figure: Metabolic pathways of Lactobacillus fermentum 222 and Lactobacillus plantarum 80
Paper: Comparative genome analysis of the candidate functional starter culture strains Lactobacillus fermentum 222 and Lactobacillus plantarum 80 for controlled cocoa bean fermentation processes. Koen Illeghems, et al. BMC Genomics. 2015;16:766. PMC4604094, F2
Candidate Homo sapiens genes, from OCR of the figure and alias matching: VCAN, WDTC1, PAEP, PTS, ENO2, RPE, ARID4B, B4GALNT2, PRKG1, MET, ZBTB22, PTCRA, GCK, CBL, IGFALS, GPI

Caption: Metabolic pathways of Lactobacillus fermentum 222 and Lactobacillus plantarum 80. The names of the genes that were present in both genomes are depicted in blue, those that were present in L. fermentum 222 only are depicted in yellow, and those that were present in L. plantarum 80 only are depicted in grey. Metabolites involved in the homo- and heterolactic fermentation pathways are depicted in green, those involved in pyruvate metabolism are depicted in purple, those involved in citrate metabolism are depicted in black, those involved in the proteolytic system and amino acid conversion pathways are depicted in orange, those involved in the arginine deiminase pathway are depicted in red, and those involved in the respiratory machinery are depicted in dark red. Enzymes and locus tags that were associated with the gene names are listed in Additional file . DHAP Dihydroxyacetone phosphate, PEP Phosphoenolpyruvate, BCAA, Branched-chain amino acid, ArAA Aromatic amino acid, GABA γ-aminobutyric acid, TPP Thiamine pyrophosphate
